midbrain morphogenesis enabled by mast3a and mast3b Drer
GO-CAM causal activity model. Organism: Danio rerio.

Activities:
1. activity of mast3a [mutant phenotype: PMID 35095415]
   is causally upstream of or within midbrain morphogenesis [mutant phenotype: PMID 35095415]

2. activity of mast3b [mutant phenotype: PMID 35095415]
   is causally upstream of or within midbrain morphogenesis [mutant phenotype: PMID 35095415]

Gene products: mast3a, mast3b